5-p-methylphenyl-5-phenylhydantoin
Homo sapiens, Comparative Toxicogenomics Database, MeSH C012438

Interactions in context:
- 5-p-methylphenyl-5-phenylhydantoin binds to and results in increased activity of NR1I2 protein (PMID 15039302)
